HMGB2 (Homo sapiens): relations recorded in Comparative Toxicogenomics Database
Pathway Commons computed the links between genes from records about chemicals. Many just mean that two genes share a chemical or a treatment in the cited papers.

HMGB2 has its expression controlled by ESR1 [PMID 18310284]; ESR2 [PMID 18310284]; FGF2 [PMID 37664457]; INS [PMID 28628672]; NAT10 [PMID 35877022].
HMGB2 has its state changed by AQP7 [PMID 11972053, 32406909]; AQP9 [PMID 11972053, 19341753, 32406909]; AS3MT [PMID 28537708, 32406909]; CTSL [PMID 23968587, 32406909]; GSTO1 [PMID 16930657, 32406909]; OGA; PNP [PMID 12928150, 19248796, 32406909]; SLCO1B1 [PMID 16479312, 32406909].
HMGB2 is affected by 17beta-estradiol [PMID 16474171, 19167446, 23019147, 31614463, 32145629]; 2,3,7,8-tetrachlorodibenzodioxine [PMID 21802500, 33387578]; 3-isobutyl-1-methyl-7H-xanthine [PMID 28628672]; 4,4'-sulfonyldiphenol [PMID 28628672]; 5-aza-2'-deoxycytidine [PMID 23300844]; Arsenic [PMID 25304211]; Arsenic Trioxide [PMID 14703492]; Bisphenol B [PMID 34186270]; Copper [PMID 20971185]; Dasatinib [PMID 20579391]; Enterolactone [PMID 19167446]; FR900359 [PMID 37730182]; Gold [PMID 25523186]; L-ascorbic acid [PMID 26424790]; Lactic Acid [PMID 30851411]; N-methyl-N'-nitro-N-nitrosoguanidine [PMID 12634122]; Resveratrol [PMID 15767336, 19167446, 23557933]; aflatoxin B1 [PMID 20106945, 27153756]; all-trans-retinoic acid [PMID 16249480, 33167477]; aminoglutethimide [PMID 26102013]; aristolochic acid A [PMID 33212167]; arsenite(3-) [PMID 32406909]; azathioprine [PMID 22623647]; benzene [PMID 33064461]; benzo[a]pyrene [PMID 17942131, 21632981, 21802500].
HMGB2 is affected by bis(2-chloroethyl) sulfide [PMID 25102026]; bisphenol A [PMID 16474171, 29275510, 30903817, 32145629, 33221593, 37567409 and 1 more]; bisphenol F [PMID 28628672, 34186270]; calcitriol [PMID 21592394]; cannabidiol [PMID 27918106]; cisplatin [PMID 23300844]; clozapine [PMID 34122009]; copper(II) oxide [PMID 22077320]; copper(II) sulfate [PMID 19549813]; coumestrol [PMID 18310284, 19167446]; crocidolite asbestos [PMID 29523930]; cyclosporin A [PMID 17942131, 19770486, 20106945, 21632981, 25562108, 27989131]; dexamethasone [PMID 26424790, 28628672]; diallyl trisulfide [PMID 34995734]; dicrotophos [PMID 28302478]; diuron [PMID 35967413]; doxorubicin [PMID 29803840]; enzyme inhibitor [PMID 23301498]; folic acid [PMID 24657277]; genistein [PMID 16474171]; geraniol [PMID 27683099]; glycerol 2-phosphate [PMID 26424790]; hydrogen peroxide [PMID 21179406]; hydroquinone [PMID 23416264]; indometacin [PMID 28628672].
HMGB2 is affected by ivermectin [PMID 32959892]; lucanthone [PMID 21148553]; methotrexate [PMID 24657277]; ochratoxin A [PMID 22124623]; palbociclib [PMID 22869556]; paracetamol [PMID 21420995]; perfluorooctanoic acid [PMID 26879310, 36326898]; polychlorobiphenyl [PMID 16474171]; potassium nitrate [PMID 15878651]; progesterone [PMID 18070364]; propanal [PMID 26079696]; quercetin [PMID 21632981]; quercitrin [PMID 25193878]; ribonucleotide; sodium arsenite [PMID 20050688]; sunitinib [PMID 31533062]; testosterone [PMID 21592394]; trichostatin A [PMID 28542535]; troglitazone [PMID 19140230]; valproic acid [PMID 23179753, 28001369, 29154799].
HMGB2 is in a complex with G3BP1.